Reaction: O-[(5Z)-dodecenoyl]carnitine [side 1] = O-[(5Z)-dodecenoyl]carnitine [side 2]
Mass and charge balanced. Transport between compartments.

The same reaction in each source database:
- BiGG: Dodecenoyl Carnitine [extracellular] = Dodecenoyl Carnitine [cytosol]
- BiGG: Dodecenoyl Carnitine [model boundary] = Dodecenoyl Carnitine [extracellular]
- VMH: dodecenoyl carnitine [cytosol] => dodecenoyl carnitine [extracellular]
- VMH: dodecenoyl carnitine [extracellular] => dodecenoyl carnitine [cytosol]

Names: Transport of Dodecenoyl Carnitine into Extra Cellular Space; Exchange of Dodecenoyl Carnitine

Source identifiers: BiGG DDECE1CRNe, BiGG EX_ddece1crn_e, VMH DDECE1CRNe, VMH DDECE1CRNtr
MetaNetX MNXR155698
